AQP1 (aquaporin 1 (Colton blood group))
Signalling relations curated in SPIKE. Organism: Homo sapiens.

- Interacts with: CCDC85B (Y2H) [PMID 16189514]; ADAMTSL4 (Y2H) [PMID 19060904]; TRIP6 (IP) [PMID 16189514, 16713569]; KCTD17 (IP) [PMID 16189514]; EFEMP2 (IP) [PMID 16189514, 16713569]; KRTAP4-12 (IP) [PMID 16189514, 16713569]; MDFI (IP) [PMID 16189514, 16713569]